Putrescine biosynthesis via L-ornithine pathway in Nicotiana tabacum (Common tobacco)

Class: Amine and polyamine biosynthesis

Sub-pathway: putrescine from L-ornithine
Step 1 of 1: Ornithine decarboxylase 1A, chloroplastic, gene ODC1A, UniProt A0A1S4AUX8, EC 4.1.1.17
  L-ornithine + H(+) = putrescine + CO2 [RHEA:22964]
  Cofactors: pyridoxal 5'-phosphate
  Location: Plastid, chloroplast
  Function: Involved in the biosynthesis of pyridine alkaloid natural products, leading mainly to the production of anabasine, anatabine, nicotine and nornicotine, effective deterrents against herbivores with antiparasitic and pesticide properties (neurotoxins); nornicotine serves as the precursor in the synthesis of the carcinogen compound N'-nitrosonornicotine (NNN) (PubMed:27126795, PubMed:32242247). Catalyzes the first and rate-limiting step of polyamine biosynthesis that converts ornithine into putrescine, which is the precursor for the polyamines, spermidine and spermine (By similarity). Polyamines are essential for cell proliferation and are implicated in cellular processes, ranging from DNA replication to apoptosis (By similarity).
  Evidence for the pathway: by similarity
Step 1 of 1: Ornithine decarboxylase 1B, chloroplastic, gene ODC1B, UniProt P93351, EC 4.1.1.17
  L-ornithine + H(+) = putrescine + CO2 [RHEA:22964]
  Cofactors: pyridoxal 5'-phosphate
  Location: Plastid, chloroplast
  Evidence for the pathway: by similarity
